hmx2 (ZFIN:ZDB-GENE-080506-2)
GO-CAM causal activity model. Organism: Danio rerio.

Annotated activities:
- hmx2 acts causally upstream of or within posterior lateral line development [PMID 20043901]
- hmx2 acts causally upstream of or within inner ear morphogenesis [PMID 20043901]